A compound

Properties
  Formula: C26H32O8
  Exact mass: 472.2097
  Mol weight: 472.5275

Reactions
  this compound + H2O <=> Deoxylimononic acid D-ring-lactone (R03803, EC 3.1.1.46)

The compound described above: Deoxylimonate
KEGG compound C02027
Also called: Deoxylimonic acid

Cross-references
  PubChem: 5121
  ChEBI: 17133
  NIKKAJI: J2.735.423H
